Life cycle and immune evasion mechanisms of DBV(A) DBV possesses a tri-segmented genome (L, M, and S), encoding the RdRp, Gn/Gc, NP, and NSs, respectively
Unraveling the complexities: A comprehensive review of severe fever with thrombocytopenia syndrome and its associated complications. Yumo Zhou, et al. iScience. 2026 Apr 17;29(4). PMC12995709, F1

Life cycle and immune evasion mechanisms of DBV(A) DBV possesses a tri-segmented genome (L, M, and S), encoding the RdRp, Gn/Gc, NP, and NSs, respectively. Viral entry is mediated by Gn/Gc binding to host receptors (e.g., DC-SIGN and CCR2) and lipid-dependent conformational changes (e.g., GlcCer) that enable clathrin-mediated endocytosis. After endosomal trafficking, viral RNPs are released into the cytoplasm and undergo replication and assembly in the Golgi body. Subsequently, the virus particles are transported and released through vesicle transport. During this process, NP and NSs are expressed after the release and translation of the viral genome. The NP-mediated Beclin-1 release and NSs-induced vimentin degradation disrupt host autophagy, which is part of the immune evasion.(B) DBV employs multiple immune evasion mechanisms: NSs employs distinct strategies to antagonize the host immune response: (i) Sequestration: NSs forms inclusion bodies that sequester STAT1/STAT2, blocking their phosphorylation and nuclear translocation to inhibit type I/III IFN signaling. (ii) Capture: NSs captures RIG-I pathway signaling molecules (including TBK1), preventing the activation of downstream antiviral responses. (iii) Direct Interaction: NSs binds directly to LSM14A to suppress IFN-β production. Furthermore, the NP protein binds mitochondrial TUFM to induce LC3-dependent mitophagy, leading to the degradation of MAVS. Additionally, DBV suppresses mDC differentiation and CD86 expression, resulting in impaired antigen presentation and T cell activation

Candidate Homo sapiens genes, from OCR of the figure and alias matching: CD86, GC, UGCG, CCR2, IRF3, IRF7, TRIM25, LSM14A, TUFM, MAVS
